MNXR182364: ubiquinol oxidase

Reaction: 4 PMF (MNXM01) [side 1] + 2 ubiquinol-9 (MNXM1094084) [side 1] + O2 (MNXM735438) [side 1] = 4 PMF (MNXM01) [side 2] + 2 ubiquinone-9 (MNXM1363635) [side 1] + 2 H2O (WATER) [side 1]
Mass and charge balanced. Transport between compartments.
Compounds:
- PMF (MNXM01; mnx:PMF), H, charge 1, SMILES [H+]
- ubiquinol-9 (MNXM1094084; chebi:84424), C54H84O4, charge 0, SMILES COC1=C(O)C(C)=C(C/C=C(\C)CC/C=C(\C)CC/C=C(\C)CC/C=C(\C)CC/C=C(\C)CC/C=C(\C)CC/C=C(\C)CC/C=C(\C)CCC=C(C)C)C(O)=C1OC
- O2 (MNXM735438; chebi:15379), O2, charge 0, SMILES O=O
- ubiquinone-9 (MNXM1363635; chebi:18160), C54H82O4, charge 0, SMILES COC1=C(OC)C(=O)C(C/C=C(\C)CC/C=C(\C)CC/C=C(\C)CC/C=C(\C)CC/C=C(\C)CC/C=C(\C)CC/C=C(\C)CC/C=C(\C)CCC=C(C)C)=C(C)C1=O
- H2O (WATER; mnx:WATER), H2O, charge 0, SMILES [H]O[H]
EC numbers: 1.10.3.-

The same reaction in each source database:
- ModelSEED rxn37452 (ubiquinol oxidase; RXN0-5266.cp.metaexp.CPD-9957_UBIQUINONE-9): O2 [inside] + 4 H+ [inside] + 2 ubiquinol(9) [inside] = 2 H2O [inside] + 4 H+ [outside] + 2 Ubiquinone-9 [inside]
